Category: Waxy flexibility
Organism: Homo sapiens
Source: DisGeNet, disease

Members (15):
- ADORA1, AGT, CALCA, CCK, CNR1, DRD1, DRD2, FYN, GCG, NTS, POMC, PPP1R1B, PRL, TH, TRH